SF3B2: innate immunity interactions
Curated in InnateDB. Organism: Homo sapiens.

RNF2 (RING1B) physically associates with SF3B2 (physical association). anti bait coimmunoprecipitation, epithelial cell, prostate gland, PMID 24457600